Organism: Homo sapiens
Source: HPA subcellular, main location

Members (2):
- PELI1, PELI2

Category: Basal body;Nucleoli;Nucleoplasm